References for The Regulator of the Flagellar Protein Export Apparatus, FliK (FliK) Family. (TC 8.A.153)

Minamino, T., Y. Inoue, M. Kinoshita, and K. Namba. (2020). FliK-Driven Conformational Rearrangements of FlhA and FlhB Are Required for Export Switching of the Flagellar Protein Export Apparatus. J. Bacteriol. 202:.
Minamino, T., Y.V. Morimoto, M. Kinoshita, and K. Namba. (2021). Membrane voltage-dependent activation mechanism of the bacterial flagellar protein export apparatus. Proc. Natl. Acad. Sci. USA 118:.